RPL7A (ribosomal protein L7a)
Signalling relations curated in SPIKE. Organism: Homo sapiens.

Member of: Ribosomal proteins (family); 60S ribosomal complex (complex)
Interacts with: MKNK2 (Y2H) [PMID 20936779]; POLR2M (IP) [PMID 16169070]; ACTB (Y2H) [PMID 17145710]; NFKB2 (Y2H) [PMID 14743216, 17145710]; MAP4K4 [PMID 14743216]; CCDC47 (Y2H) [PMID 16169070, 17145710]; GCOM1 (Y2H) [PMID 16169070]; MAP3K14 (Y2H) [PMID 14743216, 17145710]; STAU1 (Y2H) [PMID 15303970, 17145710]